B4GALT2 (HGNC:925)
Organism: Homo sapiens
Type: Gene Ontology causal activity model

Activities:
1. beta-N-acetylglucosaminylglycopeptide beta-1,4-galactosyltransferase activity, enabled by B4GALT2 [PMID 27872474]

Gene products: B4GALT2